# LY3540378
Type: peptide

Targets:
1. RXFP1 [Rxfp1] (agonist; pKd 8.7; mouse; PMID 36780899)
2. RXFP1 [RXFP1] (agonist; pKd 10.1; human; PMID 36780899)
3. RXFP1 (agonist; pKd 10.4; monkey; PMID 36780899)